ARO9 (SGD:S000001179)
GO-CAM causal activity model. Organism: Saccharomyces cerevisiae S288C.

Annotated activities:
- ARO9 has aromatic-amino-acid:2-oxoglutarate transaminase activity [mutant phenotype: PMID 9491082]
- ARO9 acts in L-tyrosine biosynthetic process [genetic interaction: PMID 9491082]
- ARO9 acts in L-phenylalanine biosynthetic process [genetic interaction: PMID 9491082]
Other statements:
- ARO9 (located in cytoplasm) [high throughput direct assay: PMID 14562095]
- ARO9 (located in nucleus) [high throughput direct assay: PMID 14562095]